Magnetic fields affects microtubules via EGFR and calcium pathways
Weak power frequency magnetic fields induce microtubule cytoskeleton reorganization depending on the epidermal growth factor receptor and the calcium related signaling. Xia Wu, et al. PLoS One. 2018;13(10):e0205569. PMC6185734, F9

Arrows with blunt ends indicate inhibition relation. Red arrows: the EGFR-PKC-MAPK/Erk pathway [–]; blue arrows: the LTCC/CaMKII-MAPK/Erk pathway [, ]; dark red arrows: influence of the EGFR-PKC-MAPK/Erk pathway on the LTCC/CaMKII-MAPK/Erk pathway []; dark blue arrows: influence of LTCC/CaMKII-MAPK/Erk pathway on the EGFR-PKC-MAPK/Erk pathway [–]. The focal adhesions are also under the regulation of the MAPK/Erk pathway [, ].

Possible Homo sapiens genes, matched automatically to the figure's text: EGF, MARCKS, EGFR
Possible Mus musculus genes, matched automatically to the figure's text: Egf, Marcks, Egfr, Pd, Apk, ap
